Relations of Homo sapiens (R)-pantothenate in HumanCyc, through Pathway Commons
These relations were computed from reaction records, so a cited paper may support only one of the underlying steps.

(R)-pantothenate is produced from pantetheine [PMID 8934567, 10567687, 11491533, 22155241, 25478849, 32234503].